DDX3X: innate immunity interactions
Curated in InnateDB. Organism: Homo sapiens.

EEB physically associates with DDX3X (physical association). anti bait coimmunoprecipitation, epithelial cell, prostate gland, PMID 24457600
RNF2 (RING1B) physically associates with DDX3X (physical association). anti bait coimmunoprecipitation, epithelial cell, prostate gland, PMID 24457600